The Functional Interaction between Brain Cholinergic and Dopaminergic Systems in the Pathogenesis and Treatment of Schizophrenia and Parkinson’s Disease
Roles of the Functional Interaction between Brain Cholinergic and Dopaminergic Systems in the Pathogenesis and Treatment of Schizophrenia and Parkinson’s Disease. Srijan Acharya, et al. Int J Mol Sci. 2021 May;22(9):4299. PMC8122651, F4

Differential involvement of multiple signaling systems in the manifestation of positive and negative symptoms of schizophrenia. According to recent studies on the mechanistic hypothesis of schizophrenia, signaling systems other than the DAergic system also play important roles. For example, abnormalities in the glutamatergic or GABAergic system could be involved in the dysregulation of the DAergic system, which is believed to be the final common pathway in schizophrenia. (A) Glutamate hypofunctioning hypothesis for the positive symptoms of schizophrenia. (Upper) Normal Glu-GABA-Glu neuronal circuitry with respect to mesolimbic DAergic projection. A pyramidal Glutamate neuron (the first neuron) synapses on a GABA interneuron (the second neuron), which next inhibits a secondary cortico-tegmental pyramidal glutamatergic neuron (the third neuron). These series of connections lead to the firing of mesolimbic dopaminergic neurons at the normal rate. (Lower) Abnormal Glu-GABA-Glu-DA neuronal circuitry. The NMDAR on the GABAergic neuron is suboptimal, and the second glutamatergic neuron is not inhibited properly, resulting in overactivation of the mesolimbic DAergic system that projects to limbic area. (B) Glutamate hypofunctioning hypothesis for the negative symptoms of schizophrenia. (Upper) Normal Glu-GABA-Glu-GABA neuronal circuitry with respect to the mesocortical DAergic pathway. In this pathway, another GABAergic connection is inserted between the cortico-tegmental glutamatergic and mesocortical DAergic neurons at the level of the brainstem. (Lower) In schizophrenia, a loss of NMDA activity on the first GABAergic neuron leads to consecutive activation of subsequent Glu-GABA neurons, which results in the inhibition of DAergic neurons located in the VTA. The decrease in DA input to the frontal cortex correlates with the negative symptoms of schizophrenia. Adapted from Reference [].
